Organism: Pyricularia oryzae (strain 70-15 / ATCC MYA-4617 / FGSC 8958) (Rice blast fungus) (Magnaporthe oryzae)

Member: Adenylyltransferase and sulfurtransferase uba4, gene UBA4, UniProt A4RPM5, EC 2.7.7.80, 2.8.1.11
  [molybdopterin-synthase sulfur-carrier protein]-C-terminal Gly-Gly + ATP + H(+) = [molybdopterin-synthase sulfur-carrier protein]-C-terminal Gly-Gly-AMP + diphosphate [RHEA:43616]
  [molybdopterin-synthase sulfur-carrier protein]-C-terminal Gly-Gly-AMP + S-sulfanyl-L-cysteinyl-[cysteine desulfurase] + AH2 = [molybdopterin-synthase sulfur-carrier protein]-C-terminal-Gly-aminoethanethioate + L-cysteinyl-[cysteine desulfurase] + A + AMP + 2 H(+) [RHEA:48612]
  Cofactors: Zn(2+)
  Location: Cytoplasm, cytosol
  Evidence for the pathway: by sequence model

Pathway: 5-methoxycarbonylmethyl-2-thiouridine-tRNA biosynthesis (trna modification) in Pyricularia oryzae (strain 70-15 / ATCC MYA-4617 / FGSC 8958) (Rice blast fungus) (Magnaporthe oryzae).
